Organism: Homo sapiens
Source: PhosphoSitePlus regulatory sites

Modified sites with a known effect (17):
- K21 ubiquitylation: EGPRDGLkKERLLDD | function: activity, induced; protein degradation; ubiquitination; intracellular localization | process: transcription, induced | PMID 7479976; 8550590; 8649784; 9724653; 9990853
- K21 sumoylation: EGPRDGLkKERLLDD | function: activity, induced; protein stabilization; ubiquitination | process: transcription, induced; transcription, inhibited | note: inhibits ubiquitination | PMID 17956732; 20696840; 32770227; 9734360
- K22 ubiquitylation: GPRDGLKkERLLDDR | function: activity, induced; protein degradation; ubiquitination; intracellular localization | process: transcription, induced | PMID 7479976; 8550590; 8649784; 9724653; 9990853
- K22 sumoylation: GPRDGLKkERLLDDR | function: protein stabilization | process: transcription, inhibited | note: inhibits NF-kB transcriptional activity | PMID 17956732
- S32 phosphorylation: LLDDRHDsGLDSMKD | function: protein degradation; protein stabilization; molecular association, regulation; phosphorylation; activity, induced; sumoylation; ubiquitination; intracellular localization | process: apoptosis, altered; cell growth, induced; apoptosis, induced; apoptosis, inhibited; transcription, induced; signaling pathway regulation; transcription, altered | protein binding: IkB-beta (induced); AurC (induced) | PMID 10096573; 10723127; 10754328; 10882136; 11350057; 11502888; 11724787; 11752211; 11753679; 12068083; 12085227; 12138192; 12419817; 12432072; 12527907; 14523047; 15470067; 15843586; 16007147; 16163708; 16735506; 20385620; 20696840; 28467781; 29050234; 32416562; 33572115; 33876201; 33941613; 34558646; 34965427; 36292785; 36528060; 38228802; 7739562; 7796813; 7878466; 8649784; 8657102; 9252186; 9351830; 9724653; 9734360
- S36 phosphorylation: RHDSGLDsMKDEEYE | function: protein degradation; protein stabilization; molecular association, regulation; phosphorylation; activity, induced; sumoylation; ubiquitination; intracellular localization | process: carcinogenesis, induced; apoptosis, altered; cell motility, induced; apoptosis, induced; transcription, induced; transcription, altered; cell growth, induced; apoptosis, inhibited | protein binding: IkB-beta (induced) | PMID 10754328; 11502888; 11752211; 12068083; 12085227; 12419817; 12432072; 12527907; 14523047; 15843586; 16007147; 16163708; 16735506; 20696840; 28467781; 33876201; 34558646; 38228802; 7739562; 7796813; 7878466; 8649784; 8657102; 9252186; 9351830; 9724653; 9734360
- Y42 phosphorylation: DSMKDEEyEQMVKEL | function: activity, induced; protein degradation; molecular association, regulation | process: apoptosis, inhibited; transcription, induced; transcription, altered | protein binding: NFkB-p65 (disrupted) | PMID 10754328; 11266466; 12432072; 12909638; 17533369; 8797825
- K47 ubiquitylation: EEYEQMVkELQEIRL | function: protein degradation | process: transcription, induced | PMID 9990853
- S63 phosphorylation: PQEVPRGsEPWKQQL | function: phosphorylation | process: carcinogenesis, induced; cell growth, induced; apoptosis, inhibited; transcription, induced | note: induce p65 trancsription activity; inhibits phosphorylation of RIP3 and MLKL | PMID 34030642
- K67 ubiquitylation: PRGSEPWkQQLTEDG | function: activity, induced; protein degradation | note: induced foam cell formation, pyroptosis, and in?ammation | PMID 36229750
- S262 phosphorylation: QLTWGRPsTRIQQQL | function: phosphorylation | process: carcinogenesis, induced; cell growth, induced; apoptosis, inhibited; transcription, induced | note: induce p65 trancsription activity; inhibits phosphorylation of RIP3 and MLKL | PMID 34030642
- S283 phosphorylation: NLQMLPEsEDEESYD | function: protein degradation | note: S283/T291/T299A  triple mutant showed increased IkB-alpha stability. | PMID 8657113
- Y289 phosphorylation: ESEDEESyDTESEFT | process: signaling pathway regulation | note: NF-kB activation in BCR signaling | PMID 30887112
- T291 phosphorylation: EDEESYDtESEFTEF | function: protein degradation; intracellular localization | process: carcinogenesis, induced | note: regulates p65 nuclear translocation; S283/T291/T299A  triple mutant showed increased IkB-alpha stability. | PMID 37377974; 8657113
- S293 phosphorylation: EESYDTEsEFTEFTE | function: protein degradation | PMID 10764587
- T299 phosphorylation: ESEFTEFtEDELPYD | function: protein degradation | note: S283/T291/T299A  triple mutant showed increased IkB-alpha stability. | PMID 8657113
- Y305 phosphorylation: FTEDELPyDDCVFGG | function: protein degradation; protein stabilization; intracellular localization; activity, inhibited | process: apoptosis, induced; signaling pathway regulation; transcription, inhibited | note: NF-kB activation in BCR signaling | PMID 12167702; 12909638; 30887112

Protein: NFKBIA (NFKB inhibitor alpha)
Protein type: DNA-binding; Inhibitor
UniProt: P25963
